Spermatogenesis enabled by cdk1 Drer
Organism: Danio rerio
Type: Gene Ontology causal activity model
Gene products: cdk1

Activities:
1. activity of cdk1 [mutant phenotype: PMID 37271265]
   is causally upstream of or within spermatogenesis [mutant phenotype: PMID 37271265]